Relations of Homo sapiens HADHB in PathBank, through Pathway Commons
The pairs below are inferred automatically from reactions and complexes. Any citations are for those, not for the pair itself.

HADHB catalyses a step that follows the step catalysed by ACSS1 [PMID 3597357, 4062874, 4326157, 7649996, 7775433, 7923814 and 11 more]; ACSS2; ALAS1 [PMID 1550553, 1939222, 2095458, 2263504, 7639525, 7649996 and 14 more]; ALDH1B1 [PMID 3597357, 4062874, 10453733, 10502673, 11047755]; ALDH2 [PMID 3597357, 4062874, 10453733, 10502673, 11047755]; ALDH4A1; ALDH6A1 [PMID 1527093, 3597357, 4062874, 6418146, 7649996, 7775433 and 12 more]; CRAT [PMID 3597357, 3759988, 4062874, 7639525, 7649996, 7775433 and 16 more]; CS [PMID 1550553, 6824331, 7649996, 7775433, 7923814, 9469587 and 17 more]; DLAT [PMID 2198287, 7639525]; GCAT [PMID 2263504, 7639525, 7649996, 7775433, 7923814, 9469587 and 11 more]; GLYAT [PMID 657530, 931988, 1550553, 3705620, 3707752, 7639525 and 18 more]; GPAM [PMID 7639525]; HIBCH [PMID 1550553, 7639525, 8824301, 13457352]; HMGCL [PMID 7649996, 7775433, 7923814, 9469587, 9568246, 9819701 and 7 more]; HMGCS2 [PMID 1550553, 7639525, 7649996, 7775433, 7893153, 7923814 and 12 more]; MDH2; NMNAT3; OXCT1 [PMID 10964512, 11756565, 17143551, 17143552]; PDHA1 [PMID 7649996, 7775433, 7923814, 9469587, 9568246, 9819701 and 8 more]; PDHB [PMID 7649996, 7775433, 7923814, 9469587, 9568246, 9819701 and 8 more]; SUCLG1 [PMID 1550553, 7649996, 7775433, 7923814, 9469587, 9568246 and 18 more]; SUCLG2 [PMID 1550553, 7649996, 7775433, 7923814, 9469587, 9568246 and 17 more].
HADHB catalyses a step that precedes the step catalysed by ACSM2B [PMID 3705620, 5862532, 10434065, 11470804, 12616642, 19737925]; ACSS1 [PMID 4326157, 7649996, 7775433, 7923814, 9469587, 9568246 and 11 more]; ACSS2; ALDH1B1 [PMID 3597357, 4062874, 10453733, 10502673, 11047755]; ALDH2 [PMID 3597357, 4062874, 10453733, 10502673, 11047755]; ALDH4A1; ALDH6A1 [PMID 1527093, 6418146, 7649996, 7775433, 7923814, 9469587 and 10 more]; BCKDHA [PMID 1429740, 2188967, 2914958, 7649996, 7775433, 7918575 and 14 more]; BCKDHB [PMID 1429740, 2188967, 2699399, 2914958, 7649996, 7775433 and 16 more]; CPS1; CRAT [PMID 3759988, 7649996, 7775433, 7923814, 9469587, 9568246 and 11 more]; CS [PMID 1550553, 6824331, 7649996, 7775433, 7923814, 9469587 and 17 more]; DBT [PMID 1429740, 2188967, 2914958, 7649996, 7775433, 7918575 and 14 more]; DLAT [PMID 2198287, 3174635, 9045657, 16049940, 19737925]; GCAT [PMID 3536927, 7649996, 7775433, 7923814, 9469587, 9568246 and 11 more]; GLS2; GLUD1; HMGCS2 [PMID 1550553, 7649996, 7775433, 7893153, 7923814, 9469587 and 13 more]; MDH2; NNT; OXCT1 [PMID 10964512, 11756565, 17143551, 17143552]; PCCA [PMID 3460076, 7639525, 8188292, 8434582, 9469587, 9819701 and 1 more]; PCCB [PMID 3460076, 7639525, 8188292, 8434582, 9469587, 9819701 and 1 more]; PDHA1 [PMID 3174635, 7649996, 7775433, 7923814, 9045657, 9469587 and 12 more]; PDHB [PMID 3174635, 7649996, 7775433, 7923814, 9045657, 9469587 and 12 more].
HADHB catalyses a step that precedes the step catalysed by SOD1; SOD2; SOD3; SUCLG1 [PMID 7649996, 7775433, 7923814, 9469587, 9568246, 9765291 and 8 more]; SUCLG2 [PMID 7649996, 7775433, 7923814, 9469587, 9568246, 9765291 and 8 more].